CK1A interplay in the NFKB pathway
Casein Kinase 1α—A Target for Prostate Cancer Therapy?. Emma Lishman-Walker, et al. Cancers (Basel). 2024 Jul;16(13). PMC11240421, F13

CK1α interplay in the NF-κB pathway. CK1α phosphorylates many cellular components within the NF-κB signalling cascade to regulate the pathway. RIPK1 is also a substrate of CK1α as part of Tumour Necrosis Factor Receptor (TNFR) signalling. De-regulated CK1α could contribute to increased inflammation in PCa. Created with BioRender.com

Possible Homo sapiens genes, matched automatically to the figure's text: MYD88, IRAK1, IRAK4, TRAF6, CYLD, TAB2, TAB3, BCL10, MALT1, RELA, YBX1, TRADD, TRAF5, TRAF2, RIPK1, SPATA2, OTULIN
